Caudal pharyngeal pouch 2 formation enabled by pax1a/b Drer
GO-CAM causal activity model. Organism: Danio rerio.
Gene products: pax1a, pax1b

Activities:
1. activity of pax1a [mutant phenotype: PMID 33158927]
   is causally upstream of or within pharyngeal system development [mutant phenotype: PMID 33158927]
2. activity of pax1b [mutant phenotype: PMID 33158927]
   is causally upstream of or within pharyngeal system development [mutant phenotype: PMID 33158927]